Organism: Pseudomonas aeruginosa PAO1
Location: Cytoplasmic
General function: cellular amino acid metabolic process, oxidation-reduction process, glutamate catabolic process to 2-oxoglutarate
Specific function: glutamate dehydrogenase (NAD+) activity

Gene Ontology
Function: glutamate dehydrogenase (NAD+) activity
Process: cellular amino acid metabolic process; oxidation-reduction process; glutamate catabolic process to 2-oxoglutarate

Protein: NAD-dependent glutamate dehydrogenase (gdhB, PA3068)